MNXR121997: chlorophyllide-a:oxygen 71-oxidoreductase

Reaction: H(+) + chlorophyllide a + O2 + NADPH = NADP(+) + 71-hydroxychlorophyllide a + H2O
Mass and charge balanced.
Compounds:
- H(+) (MNXM1; mnx:PROTON), H, charge 1, SMILES [H+]
- chlorophyllide a (MNXM735407; metacycM:CHLOROPHYLLIDE-A), C35H32MgN4O5, charge -2, SMILES C=CC1=C2C=C3C(C)=C(CC)C4=N3~[Mg]35N2C(=C1C)C=C1[C@@H](C)[C@H](CCC(=O)[O-])C(=N1~3)C1=C2C(=C(C)C(=C4)N25)C(=O)[C-]1C(=O)OC
- O2 (MNXM735438; chebi:15379), O2, charge 0, SMILES O=O
- NADPH (MNXM738702; chebi:57783), C21H26N7O17P3, charge -4, SMILES NC(=O)C1=CN([C@@H]2O[C@H](COP(=O)([O-])OP(=O)([O-])OC[C@H]3O[C@@H](N4C=NC5=C4N=CN=C5N)[C@H](OP(=O)([O-])[O-])[C@@H]3O)[C@@H](O)[C@H]2O)C=CC1
- NADP(+) (MNXM5; chebi:58349), C21H25N7O17P3, charge -3, SMILES NC(=O)C1=CC=C[N+]([C@@H]2O[C@H](COP(=O)([O-])OP(=O)([O-])OC[C@H]3O[C@@H](N4C=NC5=C4N=CN=C5N)[C@H](OP(=O)([O-])[O-])[C@@H]3O)[C@@H](O)[C@H]2O)=C1
- 71-hydroxychlorophyllide a (MNXM728192; metacycM:CPD-7015), C35H32MgN4O6, charge -2, SMILES C=CC1=C2C=C3C(CO)=C(CC)C4=N3~[Mg]35N2C(=C1C)C=C1[C@@H](C)[C@H](CCC(=O)[O-])C(=N1~3)C1=C2C(=C(C)C(=C4)N25)C(=O)[C-]1C(=O)OC
- H2O (WATER; mnx:WATER), H2O, charge 0, SMILES [H]O[H]

The same reaction in each source database:
- MetaCyc RXN-7676 (chlorophyllide-a:oxygen 71-oxidoreductase): chlorophyllide a + dioxygen + NADPH + H+ => 71-hydroxychlorophyllide a + H2O + NADP+
